Ortholog: Schitoviridae RNA polymerase RNAP1 subunit B
KEGG ortholog K26710

Functional classification:
  KEGG Orthology (KO) > Not Included in Pathway or Brite > Unclassified: genetic information processing > Viral proteins
